One subsystem of OptFlux repository model iCyj826, a genome-scale metabolic model of an organism that the file does not name: 17 reactions and 23 genes.
The model file names no subsystems; reactions are grouped by the subsystem or pathway that their identifiers have in BiGG, VMH, KEGG or MetaCyc, so a group may be only a fragment of its pathway.

- H2O + NAD + L-Alanine ⇌ NH3 + NADH + Pyruvate + H+ in the cytosol. L-Alanine:NAD+ oxidoreductase (deaminating) (EC 1.4.1.1), encoded by Cyan7822_1242.
- L-Alanine + Glyoxalate ⇌ Pyruvate + Glycine in the cytosol. L-Alanine:glyoxylate aminotransferase (EC 2.6.1.44), encoded by Cyan7822_4974.
- 2 H2O + NAD + 1-Pyrroline-5-carboxylate → L-Glutamate + NADH + H+ in the cytosol. 1-pyrroline-5-carboxylate dehydrogenase (EC 1.5.1.12), encoded by Cyan7822_5404.
- 2-Oxoglutarate + L-Aspartate ⇌ L-Glutamate + Oxaloacetate in the cytosol. L-Aspartate:2-oxoglutarate aminotransferase (EC 2.6.1.1), encoded by Cyan7822_4839 or Cyan7822_0269.
- L-Glutamate + NH3 + ATP → H+ + ADP + L-Glutamine + Phosphate in the cytosol. L-Glutamate:ammonia ligase (ADP-forming) (EC 6.3.1.2), encoded by Cyan7822_3398.
- L-Aspartate + H2O + ATP + L-Glutamine → L-Glutamate + H+ + PPi + AMP + L-Asparagine in the cytosol. L-aspartate:L-glutamine amido-ligase (AMP-forming) (EC 6.3.5.4), encoded by Cyan7822_6490 or Cyan7822_6493.
- L-Glutamate + H2O + NADP ⇌ 2-Oxoglutarate + NH3 + H+ + NADPH in the cytosol. L-Glutamate:NADP+ oxidoreductase (deaminating) (EC 1.4.1.4), encoded by Cyan7822_4278.
- 2-Oxoglutarate + H+ + L-Glutamine + NADPH → 2 L-Glutamate + NADP in the cytosol. L-Glutamate:NADP+ oxidoreductase (transaminating) (EC 1.4.1.13), encoded by (Cyan7822_2990) and (Cyan7822_6017 or Cyan7822_2992 or Cyan7822_4897).
- L-Glutamate + H+ → CO2 + GABA in the cytosol. L-Glutamate 1-carboxy-lyase (EC 4.1.1.19), encoded by Cyan7822_1207.
- H2O + L-Asparagine → L-Aspartate + NH3 in the cytosol. L-asparaginase (EC 3.5.1.1), encoded by Cyan7822_0059 or Cyan7822_0741.
- L-Aspartate + H2O + O2 → Oxaloacetate + NH3 + H2O2 in the cytosol. L-Aspartic acid:oxygen oxidoreductase (deaminating) (EC 1.4.3.16), encoded by Cyan7822_4403.
- L-Aspartate + ATP + Citrulline → H+ + PPi + AMP + L-Argininosuccinate in the cytosol. L-Citrulline:L-aspartate ligase (AMP-forming) (EC 6.3.4.5), encoded by Cyan7822_0392.
- L-Argininosuccinate ⇌ L-Arginine + Fumarate in the cytosol. N-(L-Argininosuccinate) arginie-lyase (EC 4.3.2.1), encoded by Cyan7822_3113.
- L-Glutamine + D-fructose-6-phosphate → L-Glutamate + D-Glucosamine phosphate in the cytosol. L-Glutamine:D-fructose-6-phosphate aminotransferase (hexose (EC 2.6.1.16), encoded by Cyan7822_0820.
- H2O + L-Glutamine → L-Glutamate + NH3 in the cytosol. glutaminase (EC 3.5.1.2), encoded by Cyan7822_2184 or Cyan7822_3879.
- 2 H2O + NADP + 1-Pyrroline-5-carboxylate → L-Glutamate + H+ + NADPH in the cytosol. 1-pyrroline-5-carboxylate dehydrogenase (NADP) (EC 1.5.1.12), encoded by Cyan7822_5404.
- H2O + NADP + 4-Oxobutanoate → 2 H+ + NADPH + Succinate in the cytosol. Succinate-semialdehyde:NADP+ oxidoreductase (EC 1.2.1.16), encoded by Cyan7822_4532.

Subsystem: Alanine, aspartate and glutamate metabolism